EC 1.13.11.12: linoleate 13S-lipoxygenase (BRENDA) (part 1 of 5)
Reaction: alpha-linolenate + O2 = (9Z,11E,13S,15Z)-13-hydroperoxyoctadeca-9,11,15-trienoate
Class: Oxidoreductases > Acting on single donors with incorporation of molecular oxygen (oxygenases) > With incorporation of two atoms of oxygen
Synonyms: (13S)-lipoxygenase, 13-lipoxygenase, 13-LOX, 13S-lipoxygenase, 15-lipoxygenase-1, 15-LOX-1, 9/13-LOX, acidic lipoxygenase, Alox15, arachidonic acid 15S-lipoxygenating enzyme, AtLOX-2, AtLOX-3, AtLOX-4, AtLOX-6, CmLOX10, CmLOX13, iron 13S-lipoxygenase, liipoxygenase, linoleate 13-lipoxygenase, linoleate 13S-lipoxygenase, linoleate oxygen oxidoreductase, linoleate: oxygen oxidoreductase, linoleate:oxygen oxidoreductase, lipoxygenase, lipoxygenase 2, lipoxygenase-1, lipoxygenase-2, lipoxygenase-3, lipoxygenase-4, lipoxygenase-6, LO-1, LOX, LOX-1, LOX-2, LOX1, LOX10, LOX11, LOX12, LOX2, LOX2:Hv:1, LOX2:Md:2b, LOX2b, LOX3, LOX4, LOX6, LOX7, LOX8, LOX9, LoxA, Lpx-A2, MSD2, Oep1LOX2, Oep2LOX2, omega-6 linoleate lipoxygenase, PA-LOX, RCI-1, SBLO-1, secreted lipoxygenase, SLO, soybean lipoxygenase-1, StLOX2, StLOX3, type-1 LOX, type-2 13-LOX
KEGG pathways: Arachidonic acid metabolism; Biosynthesis of secondary metabolites; Linoleic acid metabolism; alpha-Linolenic acid metabolism
MetaCyc pathways: 9-lipoxygenase and 9-allene oxide synthase pathway; 9-lipoxygenase and 9-hydroperoxide lyase pathway; alpha-linolenate metabolites biosynthesis; arachidonate metabolites biosynthesis; divinyl ether biosynthesis I; divinyl ether biosynthesis II; jasmonic acid biosynthesis; linoleate metabolites biosynthesis; lipoxin biosynthesis; traumatin and (Z)-3-hexen-1-yl acetate biosynthesis; vernolate biosynthesis III
BRENDA pathways: arachidonic acid metabolism

Protein:
- Hordeum vulgare, Glycine max, Homo sapiens, Cucumis sativus, Brassica oleracea var. gemmifera, Olea europaea, Pseudomonas aeruginosa, Pseudomonas aeruginosa BBE, Casuarina glauca, Datisca glomerata, Lasiodiplodia theobromae, Lasiodiplodia theobromae MTCC 3068, Burkholderia thailandensis, Burkholderia thailandensis KCTC 23190, Zea mays, Gracilaria dura, Raphanus sativus, Sorghum bicolor [Garbe 2006, Jacquot 2008a, Seyedi 2009, Sadeghian 2009, Detsi 2009, Cimen 2009, Feussner 1998, Pastore 2009, Knaup 2009, Bruinsma 2010, Jacquot 2008b, Williams 2008, Tamas 2009, Kubo 2008, Osipova 2010, Liu 2010, Ha 2010, Rajic 2010, Keereetaweep 2010, Zheng 2010a, Zheng 2010b, Lu 2013, Chohany 2011, Demchenko 2012, Patel 2015]
- further papers [An 2015, Banthiya 2015, Ogorodnikova 2015, Zhou 2014, Wang 2019, Block 2020]
- L. cv Desiree; Solanum tuberosum [Royo 1996]
- black soybean; Glycine max [Park 2020]
- convar. medullare cultivar Leda; convar. medullare cultivar Zeusz; convar. medullare cultivar Zsuzsi; convar. sativum cultivar Hanka; convar. sativum cultivar Irina; convar. sativum cultivar Lutra; Pisum sativum subsp. sativum [Liburdi 2021]
- cultivar Ailsa Craig; Solanum lycopersicum [Upadhyay 2019]
- cultivar Castelluccio; cultivar Pinklevi; cultivar Rezi; Lens culinaris [Liburdi 2021]
- cultivar Pinot Noir; Vitis vinifera [Pilati 2017]
- cv. Picual; Olea europaea [Padilla 2009]
- cv. Sun Smile; Ipomoea nil, Ipomoea nil Choisy [Nam 2012]
- f. sp. lycopersici; Fusarium oxysporum, Fusarium oxysporum 4287 [Brodhun 2013]
- gene tomloxD; Solanum lycopersicum [Hu 2013]
- A0A125S6K7, LOX13 (A0A125S6K8) (A0A125S6K7: cultivar Yumeiren; LOX13 (A0A125S6K8): cultivar Yumeiren); Cucumis melo var. makuwa [Cao 2016]
- A0A7M3TWE5 (durum wheat); Triticum turgidum subsp. durum [Menga 2020]
- ALOX15 (P16050) (cf. EC 1.13.11.31, EC 1.13.11.33); Homo sapiens [Goftari 2019]
- ALOX15 (P16050) (cf. EC 1.13.11.33, EC 1.13.11.31); Homo sapiens [Perry 2020, Nagasaki 2022, Coppey 2021]
- Alox15 (P39654) (cf. EC 1.13.11.33, EC 1.13.11.12); Mus musculus [Ogawa 2020]
- B5SXD0 (strains NRRL 3357, TSHB3.1C and TSHB3.5C); Aspergillus flavus [Horowitz Brown 2008]
- B6D1W5; Olea europaea [Palmieri-Thiers 2009]
- CM-LOX1 (P38419) (cv. Aichiasahi); Oryza sativa [Peng 1994]
- lox (Q8RNT4); Pseudomonas aeruginosa [Kalms 2017]
- LOX2 (P38418), LOX6 (Q9CAG3), LOX4 (Q9FNX8), LOX3 (Q9LNR3); Arabidopsis thaliana [Bannenberg 2008, Maynard 2021]
- LOX2.1 (P93184) (cv. Salome); Hordeum vulgare [Vörös 1998]
- LOX2b (S4ULD7) (LOX2:Md:2b); Malus domestica [Schiller 2015]
- Lox3 (Q6X5R5), Lox2 (Q6X5R6); Nicotiana attenuata [Allmann 2010]
- moLOX (B7FDE5); Momordica charantia [Hornung 2008]
- MXAN_1744 (Q1DBH9); Myxococcus xanthus, Myxococcus xanthus DK1622 [Qian 2017]
- Npun_F6548 (B2IZG6) (PCC73102); Nostoc punctiforme [Lang 2007]
- Q27PX2; Oryza sativa [Wang 2008]
- rci-1 (Q9FSE5); Oryza sativa [Roychowdhury 2016]

Natural substrates and products:
- LOXs catalyze the regio- and stereospecific dioxygenation of polyunsaturated fatty acids with a (1Z,4Z)-pentadiene structure; Solanum lycopersicum [Hu 2013]
- mitochondrial membrane oxygenase activity of the enzyme PA-LOX, overview. PA-LOX is capable of oxygenating both, arachidonic acid and linoleic acid, the two major polyenoic fatty acids found in animal biomembranes. The enzyme binds phospholipids at its active site; Pseudomonas aeruginosa [Banthiya 2015]
- product specificity of FoxLOX, by SP-HPLC/DAD analysis, overview; Fusarium oxysporum, Fusarium oxysporum 4287 [Brodhun 2013]
- (9Z,12Z,15Z)-octadeca-9,12,15-trienoic acid + O2 -> (9Z,11E,13S,15Z)-13-hydroperoxyoctadeca-9,11,15-trienoate; Solanum lycopersicum [Hu 2013]
- all-cis-9,12,15-octadecatrienoic acid + O2 -> (9Z,11E,13S,15Z)-13-hydroperoxyoctadeca-9,11,15-trienoate; Casuarina glauca, Datisca glomerata [Demchenko 2012]
- alpha-linolenate + O2 -> (9Z,11E,13S,15Z)-13-hydroperoxy-9,11,15-octadecatrienoate; Ipomoea nil, Ipomoea nil Choisy [Nam 2012]
- alpha-linolenate + O2 -> (9Z,11E,13S,15Z)-13-hydroperoxyoctadeca-9,11,15-trienoate; Burkholderia thailandensis, Burkholderia thailandensis KCTC 23190, Gracilaria dura, Vitis vinifera [An 2015, Zhou 2014, Pilati 2017]
- alpha-linolenate + O2 -> 13-hydroperoxyoctadeca-9,11,15-trienoate; Malus domestica [Schiller 2015]
- alpha-linolenic acid + O2 -> 13-S-hydroperoxyoctadeca-9, 11,15-trienoic acid; Arabidopsis thaliana [Maynard 2021]
- arachidonate + O2 -> ?; Burkholderia thailandensis, Burkholderia thailandensis KCTC 23190 [An 2015]
- arachidonic acid + O2 -> (5Z,8Z,11Z, 13E,15S)-15-hydroperoxy-5,8,11,13-eicosatetraenoic acid; Pseudomonas aeruginosa [Banthiya 2015]
- gamma-linolenate + O2 -> ?; Burkholderia thailandensis [An 2015]
- linoleate + O2 -> (9Z,11E)-(13S)-13-hydroperoxyoctadeca-9,11-dienoate; Nicotiana attenuata [Allmann 2010]
- linoleate + O2 -> (9Z,11E)-(13S)-13-hydroperoxyoctadeca-9,11-dienoate (lipoxygenase 2 specifically oxidizes linoleate into 13-hydroperoxide); Glycine max [Osipova 2010]
- linoleate + O2 -> (9Z,11E)-13-hydroperoxy-9,11-octadecadienoate; Raphanus sativus [Wang 2019]
- linoleate + O2 -> (9Z,11E,13S)-13-hydroperoxy-9,11-octadecadienoate; Burkholderia thailandensis, Burkholderia thailandensis KCTC 23190 [An 2015]
- linoleate + O2 -> (9Z,11E,13S)-13-hydroperoxyoctadeca-9,11-dienoate; Pseudomonas aeruginosa, Pseudomonas aeruginosa BBE, Glycine max, Casuarina glauca, Datisca glomerata, Solanum lycopersicum, Fusarium oxysporum, Fusarium oxysporum 4287, Lens culinaris, Pisum sativum subsp. sativum [Lu 2013, Chohany 2011, Demchenko 2012, Hu 2013, Brodhun 2013, Upadhyay 2019, Liburdi 2021]
- linoleate + O2 -> 13-hydroperoxyoctadeca-9,11-dienoate; Malus domestica [Schiller 2015]
- linoleate + O2 -> 9-hydroperoxy octadecadienoic acid + 13-hydroperoxy octadecadienoic acid (product: 9-hydroperoxy octadecadienoic acid is the product of EC 1.13.11.58); Lasiodiplodia theobromae, Lasiodiplodia theobromae MTCC 3068 [Patel 2015]
- linoleic acid + O2 -> (9Z,11E,13S)-13-hydroperoxy-9,11-octadecadienoate; Pseudomonas aeruginosa, Gracilaria dura, Cucumis melo var. makuwa [Banthiya 2015, Zhou 2014, Cao 2016]
- linolenic acid + O2 -> 13(S)-hydroperoxylinolenic acid; Sorghum bicolor [Block 2020]
- linolenic acid + O2 -> ?; Cucumis melo var. makuwa [Cao 2016]

Substrates and products:
- LOX-1 barely reacts with (9Z,11E)-(13S)-13-hydroperoxyoctadeca-9,11-dienoate alone; Glycine max [Zheng 2010b]
- arachidonic acid is a poor substrate; Arabidopsis thaliana [Bannenberg 2008]
- identification of products, by biotransformation and mass spectrometry, determination of the stereochemistry of the major product, overview; Glycine max [Chohany 2011]
- no activity with oleic acid; Glycine max [Park 2020]
- oxygenation of triolein by lipid body LOX leads to a trihydroperoxy derivative; Cucumis sativus [Feussner 1998]
- regio- and stereospecificity analysis of isozyme substrate specificity, recombinant LOX1:Md:1a, LOX1:Md:1c, LOX2:Md:2a and LOX2:Md:2b isozymes show 13/9-LOX, 9-LOX, 13/9-LOX and 13-LOX activity with linoleic acid, respectively. While products of LOX1:Md:1c and LOX2:Md:2b are S-configured, LOX1:Md:1a and LOX2:Md:2a form 13(R)-hydroperoxides as major products. Oxygenation in the carbon backbone of linoleic acid occurs either at carbon atom 9 (9-LOX) or 13 (13-LOX), forming the corresponding hydroperoxy derivatives, respectively. LOX enzymes are not perfectly specific and biocatalysts that produce more than 10% of the alternative regio-isomer are called dual positional specific LOX; Malus domestica [Schiller 2015]
- substrate specificity, overview; Burkholderia thailandensis, Burkholderia thailandensis KCTC 23190 [An 2015]
- the enzyme also converts arachidonate into (5Z,8Z,11Z,13E)-(15S)-15-hydroperoxyicosa-5,8,11,13-tetraenoate, S/R ratio is 92:8; Hordeum vulgare [Vörös 1998]
- the enzyme also converts arachidonate to its (15S)-hydroperoxide. The enzyme shows no substrate preference; Nostoc punctiforme [Lang 2007]
- the enzyme also converts linolenate into the 13-hydroperoxyy fatty acid; Oryza sativa [Peng 1994]
- the optimal substrate concentration in the enzyme assay is 20 g/l; Burkholderia thailandensis, Burkholderia thailandensis KCTC 23190 [An 2015]
- under anaerobic conditions, LOX-1 shows LTA synthase activity with (15S)-hydroperoxyeicosatetraenoic acid as substrate giving either 14,15-leukotriene A4 or 5,15-dihydroxyeicosatetraenoic acid; Glycine max [Zheng 2010a]
- (15S)-hydroperoxyeicosatetraenoic acid + O2 -> (8S,15S)-dihydroperoxyeicosatetraenoic acid + (5S,15S)-dihydroperoxyeicosatetraenoic acid; Glycine max [Zheng 2010a]
- (5Z,8Z,11Z,14Z)-eicosatetra-5,8,11,14-enoic acid + O2 -> ?; Fusarium oxysporum, Fusarium oxysporum 4287 [Brodhun 2013]
- (6Z,9Z,12Z)-octadeca-6,9,12-trienoic acid + O2 -> ?; Fusarium oxysporum [Brodhun 2013]
- (7Z,10Z,13Z)-hexadecatrienoic acid + O2 -> ? (lipoxygenase 2 produces 7- (21.5%), 8- (12.3%), 10- (12.9%), 11- (14.5%), 13- (14%), and 14- (19.6%) hydroperoxides of 16:3, as well as a significant amount of bis-allylic 9-hydroperoxide (5.2%)); Glycine max [Osipova 2010]
- (9Z,12Z)-octadeca-9,12-dienoic acid + O2 -> ?; Fusarium oxysporum, Fusarium oxysporum 4287 [Brodhun 2013]
- (9Z,12Z,15Z)-9,12,15-octadecatrienoic acid + O2 -> (9Z,11E,13S,15Z)-13-hydroperoxyoctadeca-9,11,15-trienoate; Fusarium oxysporum, Fusarium oxysporum 4287 [Brodhun 2013]
- (9Z,12Z,15Z)-octadeca-9,12,15-trienoic acid + O2 -> (9Z,11E,13S,15Z)-13-hydroperoxyoctadeca-9,11,15-trienoate; Datisca glomerata [Demchenko 2012]
- 5S-hydroperoxy-6E,8Z,10E,14Z-eicosatetraenoic acid + O2 -> 5S,12S-dihydroxy-6E,8Z,10E,14Z-eicosatetraenoic acid + 5S,15S-dihydroxy-6E,8Z,10E,14Z-eicosatetraenoic acid; Homo sapiens [Perry 2020]
- 5S-hydroxy-6E,8Z,10E,14Z-eicosatetraenoic acid + O2 -> 5S,12S-dihydroxy-6E,8Z,10E,14Z-eicosatetraenoic acid + 5S,15S-dihydroxy-6E,8Z,10E,14Z-eicosatetraenoic acid; Homo sapiens [Perry 2020]
- alpha-linolenate + O2 -> (9Z,11E,13S,15Z)-13-hydroperoxy-9,11,15-octadecatrienoate; Glycine max [Keereetaweep 2010]
- alpha-linolenate + O2 -> (9Z,11E,13S,15Z)-13-hydroperoxy-9,11,15-octadecatrienoate (Lox2 and Lox3 are more active against linolenate compared to linoleate); Solanum tuberosum [Royo 1996]
- alpha-linolenate + O2 -> (9Z,11E,13S,15Z)-13-hydroperoxy-9,11,15-octadecatrienoate (alpha-linolenate is the preferred substrate); Nostoc punctiforme [Lang 2007]
- alpha-linolenate + O2 -> (9Z,11E,15Z)-13-hydroperoxy-9,11,15-octadecatrienoate (isoenzyme Oep1LOX2 and Oep2LOX2 both produce primarily 13-hydroperoxides from linoleic acid and linolenic acid. Linolenic acid is the preferred substrate for both isoenzymes (Vmax/KM is about 10fold higher for linolenic acid)); Olea europaea [Padilla 2009]
- alpha-linolenic acid + O2 -> 13-S-hydroperoxyoctadeca-9, 11,15-trienoic acid (100% activity); Arabidopsis thaliana [Maynard 2021]
- alpha-linolenic acid + O2 -> ?; Olea europaea [Williams 2008]
- alpha-linolenic acid + O2 -> ? (minor substrate); Glycine max [Park 2020]
- aniline blue + O2 -> ? (69.7% decolorization after 35 min incubation); Myxococcus xanthus, Myxococcus xanthus DK1622 [Qian 2017]
- arachidonate + O2 -> (5Z,8Z,11Z,13E)-(12S)-12-hydroperoxyicosa-5,8,11,13-tetraenoate + (5Z,8Z,11Z,13E)-(15S)-15-hydroperoxyicosa-5,8,11,13-tetraenoate; Homo sapiens [Perry 2020]
- arachidonate + O2 -> (5Z,8Z,11Z,13E)-(15S)-15-hydroperoxyicosa-5,8,11,13-tetraenoate; Pseudomonas aeruginosa [Kalms 2017]
- arachidonic acid + O2 -> 15-(S)-hydroperoxy-5(Z),8(Z),11(Z),13(E)-eicosatetraenoic acid (isoform LOX2 shows 50% activity compared to alpha-linolenic acid); Arabidopsis thaliana [Maynard 2021]
- arachidonic acid + O2 -> ?; Myxococcus xanthus, Myxococcus xanthus DK1622 [Qian 2017]
- arachidonic acid + O2 -> ? (isoform LOX3 shows 5% activity compared to alpha-linolenic acid); Arabidopsis thaliana [Maynard 2021]
- arachidonic acid + O2 -> ? (isoform LOX4 shows 4% activity compared to alpha-linolenic acid); Arabidopsis thaliana [Maynard 2021]
- arachidonic acid + O2 -> ? (isoform LOX6 shows 8% activity compared to alpha-linolenic acid); Arabidopsis thaliana [Maynard 2021]
- arachidonic acid + O2 -> ? (very low activity and specific activity towards arachidonic acid); Triticum turgidum subsp. durum [Menga 2020]
- docosahexaenoic acid + O2 -> ? (isoform LOX2 shows 56% activity compared to alpha-linolenic acid); Arabidopsis thaliana [Maynard 2021]
- docosahexaenoic acid + O2 -> ? (isoform LOX3 shows 7% activity compared to alpha-linolenic acid); Arabidopsis thaliana [Maynard 2021]
- docosahexaenoic acid + O2 -> ? (isoform LOX4 shows 8% activity compared to alpha-linolenic acid); Arabidopsis thaliana [Maynard 2021]
- docosahexaenoic acid + O2 -> ? (isoform LOX6 shows 31% activity compared to alpha-linolenic acid); Arabidopsis thaliana [Maynard 2021]
- gamma-linolenate + O2 -> (6Z,9Z,11E,13S)-13-hydroperoxy-6,9,11-octadecatrienoate; Nostoc punctiforme [Lang 2007]
- linoleate + O2 -> (9Z,11E)-(13S)-13-hydroperoxyoctadeca-9,11-dienoate; Glycine max, Oryza sativa, Hordeum vulgare [Detsi 2009, Knaup 2009, Wang 2008, Tamas 2009, Ha 2010, Rajic 2010, Keereetaweep 2010, Zheng 2010a, Zheng 2010b]
- linoleate + O2 -> (9Z,11E)-(13S)-13-hydroperoxyoctadeca-9,11-dienoate (product: primary product); Homo sapiens [Liu 2010]
- linoleate + O2 -> (9Z,11E)-13-hydroperoxy-9,11-octadecadienoate (isoenzyme Oep1LOX2 and Oep2LOX2 both produce primarily 13-hydroperoxides from linoleic acid and linolenic acid. Linolenic acid is the preferred substrate for both isoenzymes (Vmax/KM is about 10fold higher for linolenic acid)); Olea europaea [Padilla 2009]
- linoleate + O2 -> (9Z,11E,13S)-13-hydroperoxy-9,11-octadecadienoate (Lox2 and Lox3 are more active against linolenate compared to linoleate; product: the R/S stereoconfiguration of the product is not determined); Solanum tuberosum [Royo 1996]
- linoleate + O2 -> (9Z,11E,13S)-13-hydroperoxy-9,11-octadecadienoate (product: ratio of (9Z,11E,13S)-13-hydroperoxy-11,13-octadecadienoate to (9Z,11E,13R)-13-hydroperoxy-11,13-octadecadienoate is 93:7); Hordeum vulgare [Vörös 1998]
- linoleate + O2 -> (9Z,11E,13S)-13-hydroperoxy-9,11-octadecadienoate (product: the ratio of (9Z,11E,13S)-13-hydroperoxy-9,11-octadecadienoate to (9S,10E,12Z)-9-hydroperoxy-10,12-octadecadienoate is 87:13 for the enzyme from cucumber cotyledons, and 84:16 for the recombinant enzyme. A linoleate 9-LOX preferentially oxygenates free fatty acids whereas a linoleate 13-LOX is capable of oxygenating triolein to significantly higher degrees in all positions of the triacylglycerol. For 9-LOXs, the carboxylate anion of the substrate may be the binding or recognition site within the catalytic pocket of the enzyme, whereas in the case of 13-LOXs the unpolar hydrophobic tail of the fatty acid may be orientated towards the catalytic pocket of the enzyme. This may explain why unpolar substrates, such as trilinolein, are preferred substrates for linoleate 13-LOXs); Cucumis sativus [Feussner 1998]
- linoleate + O2 -> (9Z,11E,13S)-13-hydroperoxy-9,11-octadecadienoate (product: the ratio of (9Z,11E,13S)-13-hydroperoxy-9,11-octadecadienoate to (9Z,11E,13R)-13-hydroperoxy-9,11-octadecadienoate is higher than 80:20 at all pH values tested); Nostoc punctiforme [Lang 2007]
- linoleate + O2 -> (9Z,11E,13S)-13-hydroperoxy-9,11-octadecadienoate (product: the ratio of the 13-hydroperoxy to 9-hydroperoxy fatty acid reaction is 98:2. The R/S stereoconfiguration of the product is not determined); Oryza sativa [Peng 1994]
- linoleate + O2 -> (9Z,11E,13S)-13-hydroperoxy-9,11-octadecadienoate (product: trilinolein and extracted polar and nonpolar lipids are oxidized with a ratio (9S,10E,12Z)-9-hydroperoxy-10,12-octadecadienoate to (9Z,11E,13S)-13-hydroperoxy-9,11-octadecadienoate of 6:94, 2:98, and 7:93. The stereoisomer ratios (S:R) of (9Z,11E)-13-hydroperoxy-9,11-octadecadienoate with these substrates are 82:18, 92:8, and 91:9 whereas (10E,12Z)-9-hydroperoxy-10,12-octadecadienoate is analyzed (R)-configured with 41:59, 47:53, and 40:60 (S:R)); Hordeum vulgare [Garbe 2006]
- linoleate + O2 -> (9Z,11E,13S)-13-hydroperoxy-9,11-octadecadienoate (the enzyme oxygenates linolenic acid more effectively than linoleic acid; product: the enzyme forms exclusively (9Z,11E,13S)-13-hydroperoxy-9,11-octadecadienoate); Arabidopsis thaliana [Bannenberg 2008]
- linoleate + O2 -> (9Z,11E,13S)-13-hydroperoxyoctadeca-9,11-dienoate; Pseudomonas aeruginosa, Homo sapiens [Kalms 2017, Goftari 2019]
- linoleate + O2 -> (9Z,11E,13S)-13-hydroperoxyoctadeca-9,11-dienoate (product: product identification by HPLC of recombinant extracellular enzyme, overview); Pseudomonas aeruginosa, Pseudomonas aeruginosa BBE [Lu 2013]
- linoleate + O2 -> 13-hydroperoxyoctadeca-9,11-dienoate (the isozyme is specific for formation of the 13-H(p)ODE isomer (94%),very low 9-H(p)ODE activity (6%)); Malus domestica [Schiller 2015]
- linoleic acid + O2 -> (10E,12Z)-13-hydroperoxy-10,12-octadecadienoate (preferred substrate); Triticum turgidum subsp. durum [Menga 2020]
- linoleic acid + O2 -> (9Z,11E)-(13S)-13-hydroperoxyoctadeca-9,11-dienoic acid; Aspergillus flavus, Glycine max, Olea europaea [Horowitz Brown 2008, Jacquot 2008a, Jacquot 2008b, Williams 2008, Kubo 2008]
- linoleic acid + O2 -> (9Z,11E)-(13S)-13-hydroperoxyoctadeca-9,11-dienoic acid (4-nitroso-N,N-dimethylaniline bleaching in the course of linoleate hydroperoxidation by soybean LOX-1); Glycine max [Pastore 2009]
- linoleic acid + O2 -> (9Z,11E)-(13S)-13-hydroperoxyoctadeca-9,11-dienoic acid (preferred substrate); Olea europaea [Padilla 2009]
- linoleic acid + O2 -> (9Z,11E)-(13S)-13-hydroperoxyoctadeca-9,11-dienoic acid (product: at pH-values higher than 7.5 the enzyme constitutes a linoleate 13-LOX whereas at lower pH, 9-H(P)ODE is the major reaction product. Glutamine 599 plays a role in pH-dependence of the reaction specificity); Momordica charantia [Hornung 2008]
- linoleic acid + O2 -> (9Z,11E)-(13S)-13-hydroperoxyoctadeca-9,11-dienoic acid (product: the recombinant enzyme shows a dual positional specificity, as it forms both 9- and 13-hydroperoxy octadecadienoic acid in a ratio 2:1); Olea europaea [Palmieri-Thiers 2009]
- linoleic acid + O2 -> (9Z,11E,13S)-13-hydroperoxyoctadeca-9,11-dienoate (best substrate); Myxococcus xanthus, Myxococcus xanthus DK1622 [Qian 2017]
- linoleic acid + O2 -> 13(S)-hydroperoxy-9,11-octadecadienoic acid; Glycine max [Park 2020]
- linoleic acid + O2 -> 13(S)-hydroxyoctadecadienoic acid; Homo sapiens [Cimen 2009]
- linoleic acid + O2 -> 13-hydroxy-12-oxo-9-octadecenoic acid + 9-hydroxy-10-oxo-12-octadecenoic acid + 12-oxo-10-phytoenoic acid + 10-oxo-phytoenoic acid (product: combination of 9- and 13-lipoxygenases, ratio 10:2:1:3); Zea mays [Ogorodnikova 2015]
- linoleic acid + O2 -> ?; Glycine max [Seyedi 2009, Sadeghian 2009]
- linoleic acid + O2 -> ? (isoform LOX2 shows 79% activity compared to alpha-linolenic acid); Arabidopsis thaliana [Maynard 2021]
- linoleic acid + O2 -> ? (isoform LOX3 shows 12% activity compared to alpha-linolenic acid); Arabidopsis thaliana [Maynard 2021]
- linoleic acid + O2 -> ? (isoform LOX4 shows 11% activity compared to alpha-linolenic acid); Arabidopsis thaliana [Maynard 2021]
- linoleic acid + O2 -> ? (isoform LOX6 shows 17% activity compared to alpha-linolenic acid); Arabidopsis thaliana [Maynard 2021]
- linolenate + O2 -> ? (the enzyme oxygenates linolenic acid more effectively than linoleic acid; product: the product is not determined); Arabidopsis thaliana [Bannenberg 2008]
- linolenic acid + O2 -> ?; Olea europaea [Palmieri-Thiers 2009, Padilla 2009]
- linolenic acid + O2 -> ? (LOX-2 displays a selective oxygenation of linolenic acid); Arabidopsis thaliana [Bannenberg 2008]
- linolenic acid + O2 -> ? (LOX-3 displays a selective oxygenation of linolenic acid); Arabidopsis thaliana [Bannenberg 2008]
- linolenic acid + O2 -> ? (LOX-4 displays a selective oxygenation of linolenic acid); Arabidopsis thaliana [Bannenberg 2008]
- linolenic acid + O2 -> ? (LOX-6 displays a selective oxygenation of linolenic acid); Arabidopsis thaliana [Bannenberg 2008]
- linolenic acid + O2 -> ? (good preference for linolenic acid); Triticum turgidum subsp. durum [Menga 2020]
- linoleyltrimethylammonium ion + O2 -> 13-hydroperoxy-(9Z,11E,13S)-octadecadienyltrimethylammonium ion (product: primarily); Glycine max [Chohany 2011]
- N-linolenoylethanolamide + O2 -> ?; Glycine max [Keereetaweep 2010]
- N-linoleoylethanolamide + O2 -> ?; Glycine max [Keereetaweep 2010]

References:
[Garbe 2006] Garbe, L.A.; Barbosa de Almeida, R.; Nagel, R.; Wackerbauer, K.; Tressl, R. Dual positional and stereospecificity of lipoxygenase isoenzymes from germinating barley (green malt): biotransformation of free and esterified linoleic acid (2006), J. Agric. Food Chem., 54, 946-955.
[Horowitz Brown 2008] Horowitz Brown, S.; Zarnowski, R.; Sharpee, W.C.; Keller, N.P. Morphological transitions governed by density dependence and lipoxygenase activity in Aspergillus flavus (2008), Appl. Environ. Microbiol., 74, 5674-5685.
[Palmieri-Thiers 2009] Palmieri-Thiers, C.; Canaan, S.; Brunini, V.; Lorenzi, V.; Tomi, F.; Desseyn, J.L.; Garscha, U.; Oliw, E.H.; Berti, L.; Maury, J. A lipoxygenase with dual positional specificity is expressed in olives (Olea europaea L.) during ripening (2009), Biochim. Biophys. Acta, 1791, 339-346.
[Jacquot 2008a] Jacquot, C.; Peng, S.; van der Donk, W.A. Kinetic isotope effects in the oxidation of arachidonic acid by soybean lipoxygenase-1 (2008), Bioorg. Med. Chem. Lett., 18, 5959-5962.
[Seyedi 2009] Seyedi, S.M.; Jafari, Z.; Attaran, N.; Sadeghian, H.; Saberi, M.R.; Riazi, M.M. Design, synthesis and SAR studies of 4-allyoxyaniline amides as potent 15-lipoxygenase inhibitors (2009), Bioorg. Med. Chem., 17, 1614-1622.
[Sadeghian 2009] Sadeghian, H.; Attaran, N.; Jafari, Z.; Saberi, M.R.; Pordel, M.; Riazi, M.M. Design and synthesis of 4-methoxyphenylacetic acid esters as 15-lipoxygenase inhibitors and SAR comparative studies of them (2009), Bioorg. Med. Chem., 17, 2327-2335.
[Detsi 2009] Detsi, A.; Majdalani, M.; Kontogiorgis, C.A.; Hadjipavlou-Litina, D.; Kefalas, P. Natural and synthetic 2-hydroxy-chalcones and aurones: Synthesis, characterization and evaluation of the antioxidant and soybean lipoxygenase inhibitory activity (2009), Bioorg. Med. Chem., 17, 8073-8085.
[Cimen 2009] Cimen, I.; Tuncay, S.; Banerjee, S. 15-Lipoxygenase-1 expression suppresses the invasive properties of colorectal carcinoma cell lines HCT-116 and HT-29 (2009), Cancer Sci., 100, 2283-2291.
[Vörös 1998] Vörös, K.; Feussner, I.; Kühn, H.; Lee, J.; Graner, A.; Löbler, M.; Parthier, B.; Wasternack, C. Characterization of a methyljasmonate-inducible lipoxygenase from barley (Hordeum vulgare cv. Salome) leaves (1998), Eur. J. Biochem., 251, 36-44.
[Feussner 1998] Feussner, I.; Bachmann, A.; H๖hne, M.; Kindl, H. All three acyl moieties of trilinolein are efficiently oxygenated by recombinant His-tagged lipid body lipoxygenase in vitro (1998), FEBS Lett., 431, 433-436.
[Pastore 2009] Pastore, D.; Laus, M.N.; Tozzi, D.; Fogliano, V.; Soccio, M.; Flagella, Z. New tool to evaluate a comprehensive antioxidant activity in food extracts: Bleaching of 4-nitroso-N,N-dimethylaniline catalyzed by soybean lipoxygenase-1 (2009), J. Agric. Food Chem., 28, 9682-9292.
[Padilla 2009] Padilla, M.N.; Hernandez, M.L.; Sanz, C.; Martínez-Rivas, J.M. Functional characterization of two 13-lipoxygenase genes from olive fruit in relation to the biosynthesis of volatile compounds of virgin olive oil (2009), J. Agric. Food Chem., 57, 9097-9107.
[Peng 1994] Peng, Y.-L.; Shirono, Y.; Ohta, H.; Hibino, T.; Tanaka, K.; Shibata, D. A novel lipoxygenase from rice. Primary structure and specific expression upon incompatible infection with rice blast fungus (1994), J. Biol. Chem., 269, 3755-3761.
[Royo 1996] Royo, J.; Vancanneyt, G.; Perez, A.G.; Sanz, C.; Störmann, K.; Rosahl, S.; Sanchez-Serrano, J.J. Characterization of three potato lipoxygenases with distinct enzymatic activities and different organ-specific and wound-regulated expression patterns (1996), J. Biol. Chem., 271, 21012-21009.
[Bannenberg 2008] Bannenberg, G.; Martínez, M.; Hamberg, M.; Castresana, C. Diversity of the enzymatic activity in the lipoxygenase gene family of Arabidopsis thaliana (2008), Lipids, 44, 85-95.
[Knaup 2009] Knaup, B.; Oehme, A.; Valotis, A.; Schreier, P. Anthocyanins as lipoxygenase inhibitors (2009), Mol. Nutr. Food Res., 53, 617-624.
[Bruinsma 2010] Bruinsma, M.; van Broekhoven, S.; Poelman, E.H.; Posthumus, M.A.; Mueller, M.J.; van Loon, J.J.; Dicke, M. Inhibition of lipoxygenase affects induction of both direct and indirect plant defences against herbivorous insects (2010), Oecologia, 162, 393-404.
[Jacquot 2008b] Jacquot, C.; McGinley, C.M.; Plata, E.; Holman, T.R.; van der Donk, W.A. Synthesis of 11-thialinoleic acid and 14-thialinoleic acid, inhibitors of soybean and human lipoxygenases (2008), Org. Biomol. Chem., 6, 4242-4252.
[Lang 2007] Lang, I.; Feussner, I. Oxylipin formation in Nostoc punctiforme (PCC73102) (2007), Phytochemistry, 68, 1120-1127.
[Williams 2008] Williams, M.; Harwood, J.L. Characterisation of lipoxygenase isoforms from olive callus cultures (2008), Phytochemistry, 69, 2532-2538.
[Hornung 2008] Hornung, E.; Kunze, S.; Liavonchanka, A.; Zimmermann, G.; Kühn, D.; Fritsche, K.; Renz, A.; Kühn, H.; Feussner, I. Identification of an amino acid determinant of pH regiospecificity in a seed lipoxygenase from Momordica charantia (2008), Phytochemistry, 69, 2774-2780.
[Wang 2008] Wang, R.; Shen, W.; Liu, L.; Jiang, L.; Liu, Y.; Su, N.; Wan, J. A novel lipoxygenase gene from developing rice seeds confers dual position specificity and responds to wounding and insect attack (2008), Plant Mol. Biol., 66, 401-414.
[Tamas 2009] Tamas, L.; Dudikova, J.; Durcekova, K.; Haluskova, L.; Huttova, J.; Mistrik, I. Effect of cadmium and temperature on the lipoxygenase activity in barley root tip (2009), Protoplasma, 235, 17-25.
[Kubo 2008] Kubo, I.; Ha, T.J.; Tsujimoto, K.; Tocoli, F.E.; Green, I.R. Evaluation of lipoxygenase inhibitory activity of anacardic acids (2008), Z. Naturforsch. C, 63, 539-546.
[Osipova 2010] Osipova, E.V.; Lantsova, N.V.; Chechetkin, I.R.; Mukhitova, F.K.; Hamberg, M.; Grechkin, A.N. Hexadecanoid pathway in plants: Lipoxygenase dioxygenation of (7Z,10Z,13Z)-hexadecatrienoic acid (2010), Biochemistry (Moscow), 75, 708-716.
[Liu 2010] Liu, S.H.; Shen, C.C.; Yi, Y.C.; Tsai, J.J.; Wang, C.C.; Chueh, J.T.; Lin, K.L.; Lee, T.C.; Pan, H.C.; Sheu, M.L. Honokiol inhibits gastric tumourigenesis by activation of 15-lipoxygenase-1 and consequent inhibition of peroxisome proliferator-activated receptor-gamma and COX-2-dependent signals (2010), Br. J. Pharmacol., 160, 1963-1972.
[Ha 2010] Ha, T.J.; Shimizu, K.; Ogura, T.; Kubo, I. Inhibition mode of soybean lipoxygenase-1 by quercetin (2010), Chem. Biodivers., 7, 1893-1903.
[Rajic 2010] Rajic, Z.; Hadjipavlou-Litina, D.; Pontiki, E.; Kralj, M.; Suman, L.; Zorc, B. The novel ketoprofen amides--synthesis and biological evaluation as antioxidants, lipoxygenase inhibitors and cytostatic agents (2010), Chem. Biol. Drug Des., 75, 641-652.
[Keereetaweep 2010] Keereetaweep, J.; Kilaru, A.; Feussner, I.; Venables, B.J.; Chapman, K.D. Lauroylethanolamide is a potent competitive inhibitor of lipoxygenase activity (2010), FEBS Lett., 584, 3215-3222.
[Zheng 2010a] Zheng, Y.; Brash, A.R. Formation of a cyclopropyl epoxide via a leukotriene A synthase-related pathway in an anaerobic reaction of soybean lipoxygenase-1 with 15S-hydroperoxyeicosatetraenoic acid: evidence that oxygen access is a determinant of secondary reactions with fatty acid hydroperoxides (2010), J. Biol. Chem., 285, 13427-13436.
[Zheng 2010b] Zheng, Y.; Brash, A.R. On the role of molecular oxygen in lipoxygenase activation: comparison and contrast of epidermal lipoxygenase-3 with soybean lipoxygenase-1 (2010), J. Biol. Chem., 285, 39876-39887.
[Allmann 2010] Allmann, S.; Halitschke, R.; Schuurink, R.C.; Baldwin, I.T. Oxylipin channelling in Nicotiana attenuata: lipoxygenase 2 supplies substrates for green leaf volatile production (2010), Plant Cell Environ., 33, 2028-2040.
[Lu 2013] Lu, X.; Zhang, J.; Liu, S.; Zhang, D.; Xu, Z.; Wu, J.; Li, J.; Du, G.; Chen, J. Overproduction, purification, and characterization of extracellular lipoxygenase of Pseudomonas aeruginosa in Escherichia coli (2013), Appl. Microbiol. Biotechnol., 97, 5793-5800.
[Chohany 2011] Chohany, L.E.; Bishop, K.A.; Camic, H.; Sup, S.J.; Findeis, P.M.; Clapp, C.H. Cationic substrates of soybean lipoxygenase-1 (2011), Bioorg. Chem., 39, 94-100.
[Nam 2012] Nam, K.H.; Yoshihara, T. Interactions among LOX metabolites regulate temperature-mediated flower bud formation in morning glory (Pharbitis nil) (2012), J. Plant Physiol., 169, 1815-1820.
[Demchenko 2012] Demchenko, K.; Zdyb, A.; Feussner, I.; Pawlowski, K. Analysis of the subcellular localisation of lipoxygenase in legume and actinorhizal nodules (2012), Plant Biol., 14, 56-63.
[Hu 2013] Hu, T.; Zeng, H.; Hu, Z.; Qv, X.; Chen, G. Overexpression of the tomato 13-lipoxygenase gene TomloxD increases generation of endogenous jasmonic acid and resistance to Cladosporium fulvum and high temperature (2013), Plant Mol. Biol. Rep., 31, 1141-1149.
[Brodhun 2013] Brodhun, F.; Cristobal-Sarramian, A.; Zabel, S.; Newie, J.; Hamberg, M.; Feussner, I. An iron 13S-lipoxygenase with an alpha-linolenic acid specific hydroperoxidase activity from Fusarium oxysporum (2013), PLoS ONE, 8, e64919.
[Patel 2015] Patel, D.D.; Patel, R.R.; Thakkar, V.R. Purification, characterization and application of lipoxygenase isoenzymes from Lasiodiplodia theobromae (2015), Appl. Biochem. Biotechnol., 175, 513-525 .
[An 2015] An, J.U.; Kim, B.J.; Hong, S.H.; Oh, D.K. Characterization of an omega-6 linoleate lipoxygenase from Burkholderia thailandensis and its application in the production of 13-hydroxyoctadecadienoic acid (2015), Appl. Microbiol. Biotechnol., 99, 5487-5497 .
[Banthiya 2015] Banthiya, S.; Pekarova, M.; Kuhn, H.; Heydeck, D. Secreted lipoxygenase from Pseudomonas aeruginosa exhibits biomembrane oxygenase activity and induces hemolysis in human red blood cells (2015), Arch. Biochem. Biophys., 584, 116-124 .
[Ogorodnikova 2015] Ogorodnikova, A.V.; Gorina, S.S.; Mukhtarova, L.S.; Mukhitova, F.K.; Toporkova, Y.Y.; Hamberg, M.; Grechkin, A.N. Stereospecific biosynthesis of (9S,13S)-10-oxo-phytoenoic acid in young maize roots (2015), Biochim. Biophys. Acta, 1851, 1262-1270 .
[Roychowdhury 2016] Roychowdhury, M.; Li, X.; Qi, H.; Li, W.; Sun, J.; Huang, C.; Wu, D. Functional characterization of 9-/13-LOXs in rice and silencing their expressions to improve grain qualities (2016), BioMed Res. Int., 2016, 4275904.
[Schiller 2015] Schiller, D.; Contreras, C.; Vogt, J.; Dunemann, F.; Defilippi, B.G.; Beaudry, R.; Schwab, W. A dual positional specific lipoxygenase functions in the generation of flavor compounds during climacteric ripening of apple (2015), Hortic. Res., 2, 15003-15015 .
[Zhou 2014] Zhou, G.; Ren, N.; Qi, J.; Lu, J.; Xiang, C.; Ju, H.; Cheng, J.; Lou, Y. The 9-lipoxygenase Osr9-LOX1 interacts with the 13-lipoxygenase-mediated pathway to regulate resistance to chewing and piercing-sucking herbivores in rice (2014), Physiol. Plant., 152, 59-69 .
[Cao 2016] Cao, S.; Chen, H.; Zhang, C.; Tang, Y.; Liu, J.; Qi, H. Heterologous expression and biochemical characterization of two lipoxygenases in oriental melon, Cucumis melo var. makuwa Makino (2016), PLoS ONE, 11, e0153801 .
[Pilati 2017] Pilati, S.; Brazzale, D.; Guella, G.; Milli, A.; Ruberti, C.; Biasioli, F.; Zottini, M.; Moser, C. The onset of grapevine berry ripening is characterized by reactive oxygen species accumulation and 13-lipoxygenase-derived galactolipid peroxides in the chloroplasts (2017), Acta Hortic., 1157, 105-112 .
[Perry 2020] Perry, S.C.; Horn, T.; Tourdot, B.E.; Yamaguchi, A.; Kalyanaraman, C.; Conrad, W.S.; Akinkugbe, O.; Holinstat, M.; Jacobson, M.P.; Holman, T.R. Role of human 15-lipoxygenase-2 in the biosynthesis of the lipoxin intermediate, 5S,15S-diHpETE, implicated with the altered positional specificity of human 15-lipoxygenase-1 (2020), Biochemistry, 59, 4118-4130 .
[Kalms 2017] Kalms, J.; Banthiya, S.; Galemou Yoga, E.; Hamberg, M.; Holzhutter, H.G.; Kuhn, H.; Scheerer, P. The crystal structure of Pseudomonas aeruginosa lipoxygenase Ala420Gly mutant explains the improved oxygen affinity and the altered reaction specificity (2017), Biochim. Biophys. Acta, 1862, 463-473 .
[Park 2020] Park, J.Y.; Kim, C.H.; Choi, Y.; Park, K.M.; Chang, P.S. Catalytic characterization of heterodimeric linoleate 13S-lipoxygenase from black soybean (Glycine max (L.) Merr.) (2020), Enzyme Microb. Technol., 139, 109595 .
[Ogawa 2020] Ogawa, M.; Ishihara, T.; Isobe, Y.; Kato, T.; Kuba, K.; Imai, Y.; Uchino, Y.; Tsubota, K.; Arita, M. Eosinophils promote corneal wound healing via the 12/15-lipoxygenase pathway (2020), FASEB J., 34, 12492-12501 .
[Upadhyay 2019] Upadhyay, R.K.; Handa, A.K.; Mattoo, A.K. Transcript abundance patterns of 9- and 13-lipoxygenase subfamily gene members in response to abiotic stresses (heat, cold, drought or salt) in tomato (Solanum lycopersicum L.) highlights member-specific dynamics relevant to each stress (2019), Genes (Basel), 10, 683 .
[Wang 2019] Wang, J.; Hu, T.; Wang, W.; Hu, H.; Wei, Q.; Wei, X.; Bao, C. Bioinformatics analysis of the lipoxygenase gene family in radish (Raphanus sativus) and functional characterization in response to abiotic and biotic stresses (2019), Int. J. Mol. Sci., 20, 6095 .
[Maynard 2021] Maynard, D.; Chibani, K.; Schmidtpott, S.; Seidel, T.; Spross, J.; Viehhauser, A.; Dietz, K.J. Biochemical characterization of 13-lipoxygenases of Arabidopsis thaliana (2021), Int. J. Mol. Sci., 22, 10237 .
[Nagasaki 2022] Nagasaki, T.; Schuyler, A.J.; Zhao, J.; Samovich, S.N.; Yamada, K.; Deng, Y.; Ginebaugh, S.P.; Christenson, S.A.; Woodruff, P.G.; Fahy, J.V.; Trudeau, J.B.; Stoyanovsky, D.; Ray, A.; Tyurina, Y.Y.; Kagan, V.E.; Wenzel, S.E. 15LO1 dictates glutathione redox changes in asthmatic airway epithelium to worsen type 2 inflammation (2022), J. Clin. Invest., 132, e151685 .
[Coppey 2021] Coppey, L.; Obrosov, A.; Shevalye, H.; Davidson, E.; Paradee, W.; Yorek, M.A. Characterization of mice ubiquitously overexpressing human 15-lipoxygenase-1 effect of diabetes on peripheral neuropathy and treatment with menhaden oil (2021), J. Diabetes Res., 2021, 5564477 .
[Liburdi 2021] Liburdi, K.; Esti, M.; Petroselli, V.; Mendler-Drienyovszki, N.; Radicetti, E.; Mancinelli, R. Catalytic properties of lipoxygenase extracted from different varieties of Pisum sativum and Lens culinaris (2021), J. Food Biochem., 45, e13617 .
[Goftari 2019] Goftari, S.N.; Sadeghian, H.; Bahrami, A.R.; Maleki, F.; Matin, M.M. Stylosin and some of its synthetic derivatives induce apoptosis in prostate cancer cells as 15-lipoxygenase enzyme inhibitors (2019), Naunyn Schmiedebergs Arch. Pharmacol., 392, 1491-1502 .
[Block 2020] Block, A.K.; Xin, Z.; Christensen, S.A. The 13-lipoxygenase MSD2 and the omega-3 fatty acid desaturase MSD3 impact Spodoptera frugiperda resistance in Sorghum (2020), Planta, 252, 62 .
[Menga 2020] Menga, V.; Trono, D. The molecular and functional characterization of the durum wheat lipoxygenase TdLOX2 suggests its role in hyperosmotic stress response (2020), Plants (Basel), 9, 1233 .
[Qian 2017] Qian, H.; Xia, B.; He, Y.; Lu, Z.; Bie, X.; Zhao, H.; Zhang, C.; Lu, F. Expression, purification, and characterization of a novel acidic lipoxygenase from Myxococcus xanthus (2017), Protein Expr. Purif., 138, 13-17 .